MNXR165165: reaction in the MetaNetX namespace

Reaction: a reduced flavin + 3beta-hydroxy-5beta-pregnane-20-one + O2 = an oxidized flavin + 3beta,14beta-dihydroxy-5beta-pregnane-20-one + H2O
Not balanced or not checked.
Compounds:
- a reduced flavin (MNXM728238; chebi:62787), C12H11N4O2*, charge 0, SMILES [*]N1C2=CC(C)=C(C)C=C2NC2=C1NC(=O)NC2=O
- 3beta-hydroxy-5beta-pregnane-20-one (MNXM732060; chebi:16229), C21H34O2, charge 0, SMILES CC(=O)[C@H]1CC[C@H]2[C@@H]3CC[C@@H]4C[C@@H](O)CC[C@]4(C)[C@H]3CC[C@]12C
- O2 (MNXM735438; chebi:15379), O2, charge 0, SMILES O=O
- an oxidized flavin (MNXM729100; chebi:60531), C12H8N4O2*, charge -1, SMILES [*]N1C2=CC(C)=C(C)C=C2N=C2C(=O)[N-]C(=O)N=C21
- 3beta,14beta-dihydroxy-5beta-pregnane-20-one (MNXM819567; chebi:195460), C21H34O3, charge 0, SMILES CC(=O)[C@H]1CC[C@]2(O)[C@@H]3CC[C@@H]4C[C@@H](O)CC[C@]4(C)[C@H]3CC[C@]12C
- H2O (WATER; mnx:WATER), H2O, charge 0, SMILES [H]O[H]
EC numbers: 1.14.14

The same reaction in each source database:
- MetaCyc RXN-20955: 3beta-hydroxy-5beta-pregnane-20-one + a reduced [NADPH-hemoprotein reductase] + dioxygen => 5beta-pregnane-3beta,14beta-diol-20-one + an oxidized [NADPH-hemoprotein reductase] + H2O
